DPM2-KLK2-NGF-NGFR complex

Organism: Homo sapiens

Subunits:
Dolichol phosphate-mannose biosynthesis regulatory protein (DPM2, UniProt O94777). Regulates the biosynthesis of dolichol phosphate-mannose. Essential for the ER localization and stable expression of DPM1.
Kallikrein-2 (KLK2, UniProt P20151), EC 3.4.21.35. Glandular kallikreins cleave Met-Lys and Arg-Ser bonds in kininogen to release Lys-bradykinin.
Beta-nerve growth factor (NGF, UniProt P01138). Nerve growth factor is important for the development and maintenance of the sympathetic and sensory nervous systems. Extracellular ligand for the NTRK1 and NGFR receptors, activates cellular signaling cascades through those receptor tyrosine kinase to regulate neuronal proliferation, differentiation and survival. Inhibits metalloproteinase dependent proteolysis of platelet glycoprotein VI (PubMed:20164177).
Tumor necrosis factor receptor superfamily member 16 (NGFR, UniProt P08138). Plays a role in the regulation of the translocation of GLUT4 to the cell surface in adipocytes and skeletal muscle cells in response to insulin, probably by regulating RAB31 activity, and thereby contributes to the regulation of insulin-dependent glucose uptake (By similarity). Low affinity receptor which can bind to NGF, BDNF, NT-3, and NT-4. Can mediate cell survival as well as cell death of neural cells. Necessary for the circadian oscillation of the clock genes ARNTL/BMAL1, PER1, PER2 and NR1D1 in the suprachiasmatic nucleus (SCN) of the brain and in liver and of the genes involved in glucose and lipid metabolism in the liver.

Reactions it takes part in:
DPM2-KLK2-NGF complex + Tumor necrosis factor receptor superfamily member 16 (NGFR) => [DPM2-KLK2-NGF-NGFR complex:DPM2-KLK2-NGF complex:Tumor necrosis factor receptor superfamily member 16 (NGFR):Lysophosphatidic acid receptor 4:1-phosphatidylinositol 4,5-bisphosphate phosphodiesterase gamma-1 (PLCG1)]
DPM2-KLK2-NGF-NGFR complex + Tumor necrosis factor receptor superfamily member 16 (NGFR) + 1-phosphatidylinositol 4,5-bisphosphate phosphodiesterase gamma-1 (PLCG1) + Lysophosphatidic acid receptor 4 => [DPM2-KLK2-NGF-NGFR complex:Dolichol phosphate-mannose biosynthesis regulatory protein (DPM2):Kallikrein-2 (KLK2):Beta-nerve growth factor:Tumor necrosis factor receptor superfamily member 16 (NGFR):1-phosphatidylinositol 4,5-bisphosphate phosphodiesterase gamma-1 (PLCG1):Lysophosphatidic acid receptor 4]
[DPM2-KLK2-NGF-NGFR complex:Dolichol phosphate-mannose biosynthesis regulatory protein (DPM2):Kallikrein-2 (KLK2):Beta-nerve growth factor:Tumor necrosis factor receptor superfamily member 16 (NGFR):1-phosphatidylinositol 4,5-bisphosphate phosphodiesterase gamma-1 (PLCG1):Lysophosphatidic acid receptor 4] + Water => PIP2
DPM2-KLK2-NGF-NGFR complex => GTPase HRas